Type: small molecule
Organism: Homo sapiens

Targets:
[this small molecule] up-regulates the quantity of dTMP(2-) (small molecule) as its precursor. PMID 25215937, PMID 17407781

Regulator: thymidine
Identifier: CHEBI:17748